Organism: Xanthomonas axonopodis Xac29-1
Source: CollecTF

Activated targets (2):
Operon XAC29_20300 to XAC29_20305
  - XAC29_20300: site ATCATGTTCCCCTATCGAAGCGATCATAACTAACGAC at NC_020800.1:4700028-4700064, EMSA, Northern blot, Visual sequence inspection, PMID 15699208
  - XAC29_20305

Regulon: OxyR regulon
Regulator gene: M4U7P6
